Cant1 (MGI:MGI:1923275)
GO-CAM causal activity model. Organism: Mus musculus.

Annotated activities:
- Cant1 has GDP phosphatase activity [sequence orthology: PMID 12167635]
- Cant1 has UDP phosphatase activity [sequence orthology: PMID 12167635]
- Cant1 acts causally upstream of or within ribonucleoside diphosphate catabolic process [curator inference: PMID 12167635]
Other statements:
- Cant1 (located in endoplasmic reticulum) [sequence orthology: PMID 12167635]
- Cant1 (located in membrane) [sequence orthology: PMID 12167635]